RHEA:71403: taxoid 7beta-hydroxylase

Enzyme classification: EC 1.14.14.182, taxoid 7beta-hydroxylase
Equation: 2alpha-hydroxytaxusin + reduced [NADPH--hemoprotein reductase] + O2 = 2alpha,7beta-dihydroxytaxusin + oxidized [NADPH--hemoprotein reductase] + H2O + H(+)
Participants:
- 2alpha-hydroxytaxusin [2α-hydroxytaxusin]: CHEBI:190505; formula C28H40O9, charge 0; SMILES C=C1[C@@H](OC(C)=O)CC[C@@]2(C)[C@@H](OC(C)=O)[C@H](OC(C)=O)C3=C(C)[C@@H](OC(C)=O)C[C@@H]([C@@H](O)[C@H]12)C3(C)C
- reduced [NADPH--hemoprotein reductase]: GENERIC:11964; reactive part FMNH2 (CHEBI:57618)
- O2 [dioxygen]: CHEBI:15379; formula O2, charge 0; SMILES O=O
- 2alpha,7beta-dihydroxytaxusin [2α,7β-dihydroxytaxusin]: CHEBI:190506; formula C28H40O10, charge 0; SMILES C=C1[C@@H](OC(C)=O)C[C@H](O)[C@@]2(C)[C@@H](OC(C)=O)[C@H](OC(C)=O)C3=C(C)[C@@H](OC(C)=O)C[C@@H]([C@@H](O)[C@H]12)C3(C)C
- oxidized [NADPH--hemoprotein reductase]: GENERIC:11965; reactive part FMN (CHEBI:58210)
- H2O [water]: CHEBI:15377; formula H2O, charge 0; SMILES O
- H(+) [hydron]: CHEBI:15378; formula H, charge 1; SMILES [H+]
Reaction SMILES (left to right): [H][C@]12C[C@]([H])(OC(C)=O)C(C)=C([C@@H](OC(C)=O)[C@H](OC(C)=O)[C@]3(C)CC[C@H](OC(C)=O)C(=C)[C@@]3([H])[C@@H]1O)C2(C)C.CC1=C(C)C=C2C(=C1)NC1=C(NC(=O)NC1=O)N2C[C@H](O)[C@H](O)[C@H](O)COP(=O)([O-])[O-].O=O>>[H][C@]12C[C@]([H])(OC(C)=O)C(C)=C([C@@H](OC(C)=O)[C@H](OC(C)=O)[C@]3(C)[C@@H](O)C[C@H](OC(C)=O)C(=C)[C@@]3([H])[C@@H]1O)C2(C)C.CC1=C(C)C=C2C(=C1)/N=C1/C(=O)[N-]C(=O)N=C1N2C[C@H](O)[C@H](O)[C@H](O)COP(=O)([O-])[O-].[H]O[H].[H+]
Status: approved, chemically balanced.
Gene Ontology function: GO:0036239 taxoid 7beta-hydroxylase activity
Cross-references: MetaCyc RXN-13488; KEGG R13018

Enzymes curated in Swiss-Prot (2 proteins, 2 organisms):
- Taxus chinensis (Chinese yew) (Taxus wallichiana var. chinensis): T7BOH, Taxane 7-beta-hydroxylase (Q6JLD0; physiological direction left-to-right; experimental; PMID:37897038, PMID:38271490)
- Taxus cuspidata (Japanese yew): T7BOH, Taxane 7-beta-hydroxylase (Q6JTJ0; physiological direction left-to-right; experimental; PMID:15157877)

Literature: PMID:15178487, PMID:15157877
